Pathway figure: Precision medicine and personalized breast cancer: combination pertuzumab therapy.
Paper: Precision medicine and personalized breast cancer: combination pertuzumab therapy. Kerry Reynolds, et al. Pharmgenomics Pers Med. 2014;7:95-105. PMC3977457, F1

Caption: Schema outlining the activation of the human epidermal growth-factor receptor 2 pathway and antibody blockade by trastuzumab and pertuzumab.Abbreviations: HER, human epidermal growth-factor receptor; FGFR, fibroblast growth-factor receptor; IGFR, insulin-like growth-factor receptor; IV, intravenous; PI3K, phosphoinositide 3-kinase; MEK, mitogen-activated protein kinase kinase; ERK, extracellular signal-regulated kinase; mTOR, mammalian target of rapamycin.
